Kinetic measurements of one enzymatic reaction
Xanthomonas campestris: D-Man-alpha-(1->3)-D-Glc-beta-(1->4)-D-Glc-alpha-1-diphosphoundecaprenol 2-beta-glucuronyltransferase (EC 2.4.1.264), gumK (Q8GCH2). Source: Structure and mechanism of GumK, a membrane-associated glucuronosyltransferase (PMID 18596046).
  forward direction; recombinant; 20 °C; concentration(Mannose-alpha-1,3-glucose-beta-1,4-glucose-diphosphate-polyisoprenyl) 0.0005 M, kcat 0.08667 s^-1, Vmax 1.933e-06 ± 5e-08 mol s^-1 g^-1, Km(UDPglucuronate) 6.2e-05 ± 5e-06 M
  forward direction; recombinant; 20 °C; kcat 0.08667 s^-1, Km(Mannose-alpha-1,3-glucose-beta-1,4-glucose-diphosphate-polyisoprenyl) 0.000198 ± 1.6e-05 M, Vmax 1.917e-06 ± 5e-08 mol s^-1 g^-1
  forward direction

Reaction: UDPglucuronate + Mannose-alpha-1,3-glucose-beta-1,4-glucose-diphosphate-polyisoprenyl <-> UDP + Glucuronyl-beta-1,2-mannose-alpha-1,3-glucose-beta-1,4-glucose-diphosphate-polyisoprenyl (SABIO-RK)